Sialylation in thyroid cancer progression
Sialylation in Thyroid Carcinoma: An Overview of Mechanisms, Markers, and Therapeutic Opportunities. Chengyuan Li, et al. J Cancer. 2026;17(2). PMC12825445, F1

The role of sialylation in thyroid cancer progression. Sialylation in TC is regulated by STs (ST3Gal, ST6Gal, ST8Gal ang ST6GalNAc) and NEUs, which dynamically control the addition or removal of sialic acids. Within the cell, sialic acids are synthesized from UDP-GlcNAc through the ManNAc-Neu5Ac pathway, subsequently activated to CMP-Neu5Ac in the nucleus and utilized in the Golgi apparatus for glycoprotein and glycolipid sialylation83. Aberrant sialylation leads to multiple oncogenic effects: (1) Altered adhesion and metastasis—sialylated integrins and selectin ligands (E-, P-, L-selectins) facilitate interactions with endothelial cells, leukocytes, and platelets, promoting tumor dissemination; (2) Activation of signaling pathways—sialylated FGFR and integrins activate FAK and ERK cascades, driving proliferation, invasion, and angiogenesis; (3) Immune evasion—sialylated ligands engage Siglec receptors on NK cells, T cells, dendritic cells, and macrophages, inhibiting cytotoxicity, dampening activation, and inducing pro-tumoral polarization; (4) Inflammatory modulation—via TLR4-MAPK-NF-κB signaling, sialylation influences cytokine secretion (IL-6, TNF-α) and shapes the tumor microenvironment. Collectively, these processes contribute to the malignant progression of TC by promoting proliferation, invasion, immune suppression, and metastatic spread16,84

Text mining of the figure suggests these Homo sapiens genes: NANS, PTK2, FGFR1, FGFR2, FGFR3, FGFR4, FGFRL1, EPHB2, MAPK1, MAPK3, ERBB2, NEU1, NEURL1, ST6GALNAC4, SELE, SELL, SELP, TLR4, MAPK11, MAPK12, MAPK13, MAPK14, MAPK8, MAPK9, MAPK10, NFKB1, IL6, TNF
